YOR192C-B (SGD:S000007354)
Organism: Saccharomyces cerevisiae S288C
Type: Gene Ontology causal activity model

Annotated activities:
- YOR192C-B has DNA-directed DNA polymerase activity [PMID 9582191]
- YOR192C-B has RNA binding [PMID 9582191]
- YOR192C-B has RNA nuclease activity [PMID 9582191]
- YOR192C-B has RNA-directed DNA polymerase activity [PMID 9582191]
- YOR192C-B acts in retrotransposition [PMID 9582191]
- YOR192C-B has peptidase activity [PMID 9582191]
- YOR192C-B has zinc ion binding [PMID 30358795]
Other statements:
- YOR192C-B (located in nucleus) [PMID 9448009]
- YOR192C-B (located in retrotransposon nucleocapsid) [PMID 9582191]